Organism: Cenarchaeum symbiosum (strain A)

Sub-pathway: L-lysine from L-alpha-aminoadipate (Thermus route)
Step 2 of 5: Putative [LysW]-aminoadipate/[LysW]-glutamate kinase, gene lysZ (CENSYa_1204), UniProt A0RWW1, EC 2.7.2.17, 2.7.2.19
  [amino-group carrier protein]-C-terminal-N-(1,4-dicarboxybutan-1-yl)-L-glutamine + ATP = [amino-group carrier protein]-C-terminal-N-(1-carboxy-5-phosphooxy-5-oxopentan-1-yl)-L-glutamine + ADP [RHEA:41944]
  [amino-group carrier protein]-C-terminal-gamma-(L-glutamyl)-L-glutamate + ATP = [amino-group carrier protein]-C-terminal-gamma-(5-phospho-L-glutamyl)-L-glutamate + ADP [RHEA:52632]
  Location: Cytoplasm
  Evidence for the pathway: by sequence model
Step 3 of 5: Putative [LysW]-L-2-aminoadipate/[LysW]-L-glutamate phosphate reductase, gene lysY (CENSYa_1203), UniProt A0RWW0, EC 1.2.1.103, 1.2.1.106
  [amino-group carrier protein]-C-terminal-N-(1-carboxy-5-oxopentan-1-yl)-L-glutamine + phosphate + NADP(+) = [amino-group carrier protein]-C-terminal-N-(1-carboxy-5-phosphooxy-5-oxopentan-1-yl)-L-glutamine + NADPH + H(+) [RHEA:41948]
  [amino-group carrier protein]-C-terminal-gamma-(L-glutamyl-5-semialdehyde)-L-glutamate + phosphate + NADP(+) = [amino-group carrier protein]-C-terminal-gamma-(5-phospho-L-glutamyl)-L-glutamate + NADPH + H(+) [RHEA:52668]
  Location: Cytoplasm
  Function: Involved in both the arginine and lysine biosynthetic pathways.
  Evidence for the pathway: by sequence model

Pathway: L-lysine biosynthesis via AAA pathway (amino-acid biosynthesis) in Cenarchaeum symbiosum (strain A).
